Pathway: pentose phosphate pathway
Organism: Oryctolagus cuniculus (Rabbit)

Class: Carbohydrate degradation

Sub-pathway: D-ribulose 5-phosphate from D-glucose 6-phosphate (oxidative stage)
Member: GDH/6PGL endoplasmic bifunctional protein, gene H6PD, UniProt P56201, EC 1.1.1.47, 1.1.1.363, 3.1.1.31
  D-glucose 6-phosphate + NAD(+) => 6-phospho-D-glucono-1,5-lactone + NADH + H(+) [RHEA:38215]
  D-glucose 6-phosphate + NADP(+) => 6-phospho-D-glucono-1,5-lactone + NADPH + H(+) [RHEA:15841]
  6-phospho-D-glucono-1,5-lactone + H2O => 6-phospho-D-gluconate + H(+) [RHEA:12556]
  2-deoxy-D-glucose 6-phosphate + NAD(+) => 2-deoxy-6-phospho-D-glucono-1,5-lactone + NADH + H(+) [RHEA:62064]
  2-deoxy-D-glucose 6-phosphate + NADP(+) => 2-deoxy-6-phospho-D-glucono-1,5-lactone + NADPH + H(+) [RHEA:62068]
  D-galactose 6-phosphate + NADP(+) => 6-phospho-D-galactono-1,5-lactone + NADPH + H(+) [RHEA:62072]
  D-galactose 6-phosphate + NAD(+) => 6-phospho-D-galactono-1,5-lactone + NADH + H(+) [RHEA:62076]
  D-glucosamine 6-phosphate + NADP(+) => 2-amino-2-deoxy-6-phospho-D-glucono-1,5-lactone + NADPH + 2 H(+) [RHEA:62088]
  D-glucose + NAD(+) => D-glucono-1,5-lactone + NADH + H(+) [RHEA:14293]
  D-glucose + NADP(+) => D-glucono-1,5-lactone + NADPH + H(+) [RHEA:14405]
  D-glucose 6-sulfate + NADP(+) => 6-sulfo-D-glucono-1,5-lactone + NADPH + H(+) [RHEA:62080]
  Location: Endoplasmic reticulum lumen
  Function: Bifunctional enzyme localized in the lumen of the endoplasmic reticulum that catalyzes the first two steps of the oxidative branch of the pentose phosphate pathway/shunt, an alternative to glycolysis and a major source of reducing power and metabolic intermediates for biosynthetic processes. Has a hexose-6-phosphate dehydrogenase activity, with broad substrate specificity compared to glucose-6-phosphate 1-dehydrogenase/G6PD, and catalyzes the first step of the pentose phosphate pathway. In addition, acts as a 6-phosphogluconolactonase and catalyzes the second step of the pentose phosphate pathway. May have a dehydrogenase activity for alternative substrates including glucosamine 6-phosphate and glucose 6-sulfate. The main function of this enzyme is to provide reducing equivalents such as NADPH to maintain the adequate levels of reductive cofactors in the oxidizing environment of the endoplasmic reticulum. By producing NADPH that is needed by reductases of the lumen of the endoplasmic reticulum like corticosteroid 11-beta-dehydrogenase isozyme 1/HSD11B1, indirectly regulates their activity.
  Evidence for the pathway: by similarity
Step 2 of 3: GDH/6PGL endoplasmic bifunctional protein, gene H6PD, UniProt P56201, EC 1.1.1.47, 1.1.1.363, 3.1.1.31
  D-glucose 6-phosphate + NAD(+) => 6-phospho-D-glucono-1,5-lactone + NADH + H(+) [RHEA:38215]
  D-glucose 6-phosphate + NADP(+) => 6-phospho-D-glucono-1,5-lactone + NADPH + H(+) [RHEA:15841]
  6-phospho-D-glucono-1,5-lactone + H2O => 6-phospho-D-gluconate + H(+) [RHEA:12556]
  2-deoxy-D-glucose 6-phosphate + NAD(+) => 2-deoxy-6-phospho-D-glucono-1,5-lactone + NADH + H(+) [RHEA:62064]
  2-deoxy-D-glucose 6-phosphate + NADP(+) => 2-deoxy-6-phospho-D-glucono-1,5-lactone + NADPH + H(+) [RHEA:62068]
  D-galactose 6-phosphate + NADP(+) => 6-phospho-D-galactono-1,5-lactone + NADPH + H(+) [RHEA:62072]
  D-galactose 6-phosphate + NAD(+) => 6-phospho-D-galactono-1,5-lactone + NADH + H(+) [RHEA:62076]
  D-glucosamine 6-phosphate + NADP(+) => 2-amino-2-deoxy-6-phospho-D-glucono-1,5-lactone + NADPH + 2 H(+) [RHEA:62088]
  D-glucose + NAD(+) => D-glucono-1,5-lactone + NADH + H(+) [RHEA:14293]
  D-glucose + NADP(+) => D-glucono-1,5-lactone + NADPH + H(+) [RHEA:14405]
  D-glucose 6-sulfate + NADP(+) => 6-sulfo-D-glucono-1,5-lactone + NADPH + H(+) [RHEA:62080]
  Location: Endoplasmic reticulum lumen
  Evidence for the pathway: by similarity
